Pathway: glycolysis
Organism: Methanococcus maripaludis (strain C5 / ATCC BAA-1333)

Class: Carbohydrate degradation

Sub-pathway: pyruvate from D-glyceraldehyde 3-phosphate
Step 1 of 5: Glyceraldehyde-3-phosphate dehydrogenase, gene gap (MmarC5_1348), UniProt A4FZL2, EC 1.2.1.59
  D-glyceraldehyde 3-phosphate + phosphate + NADP(+) = (2R)-3-phospho-glyceroyl phosphate + NADPH + H(+) [RHEA:10296]
  D-glyceraldehyde 3-phosphate + phosphate + NAD(+) = (2R)-3-phospho-glyceroyl phosphate + NADH + H(+) [RHEA:10300]
  Location: Cytoplasm
  Evidence for the pathway: by sequence model
Step 3 of 5: 2,3-bisphosphoglycerate-independent phosphoglycerate mutase, gene apgM (MmarC5_0139), UniProt A4FW85, EC 5.4.2.12
  (2R)-2-phosphoglycerate = (2R)-3-phosphoglycerate [RHEA:15901]
  Evidence for the pathway: by sequence model
Step 4 of 5: Enolase, gene eno (MmarC5_1242), UniProt A4FZA6, EC 4.2.1.11
  (2R)-2-phosphoglycerate = phosphoenolpyruvate + H2O [RHEA:10164]
  Cofactors: Mg(2+)
  Location: Cytoplasm. Secreted. Cell surface
  Evidence for the pathway: by sequence model
